ADGRF1 (Homo sapiens): relations recorded in Comparative Toxicogenomics Database
Pathway Commons computed the links between genes from records about chemicals. Many just mean that two genes share a chemical or a treatment in the cited papers.

ADGRF1 has its expression controlled by TGFB1 [PMID 30165855].
ADGRF1 is affected by 17beta-estradiol [PMID 30165855]; 2,3,7,8-tetrachlorodibenzodioxine [PMID 23625689]; 3-methylcholanthrene [PMID 20348232]; CH-223191 [PMID 23625689]; Copper [PMID 20971185]; aflatoxin B1 [PMID 30157460]; all-trans-retinoic acid [PMID 23830798]; benzo[a]pyrene [PMID 27901495]; cadmium atom [PMID 29741670]; copper(II) sulfate [PMID 19549813]; ethylparaben [PMID 37690743]; paracetamol [PMID 26690555]; quercitrin [PMID 25193878]; rofecoxib [PMID 17070997]; sodium arsenite [PMID 23876855]; valproic acid [PMID 29154799]; zoledronic acid [PMID 24714768].
ADGRF1 is in a complex with AHR.